Possible Homo sapiens genes, matched automatically to the figure's text: SMAD5, SMAD1, SMAD6, SMAD7, SMAD4

Caption: BMP receptor signaling pathway. BMP ligands bind to type‐I receptors first and then recruit type‐II receptors or directly bind to preexisting complexes of type‐I and type‐II receptors. Once BMP ligands are bound to the receptor complex, the type‐II receptor transphosphorylates the type‐I receptor, which then transphosphorylates the intracellular signaling proteins Smad1/5/8. The phospho‐Smad1/5/8 interacts with Smad4, and the complex translocates into the nucleus, where it interacts with transcription co‐factors and regulates expression of target genes in a cell‐type‐specific manner. BMP action/signaling can be controlled at multiple levels, in which BMP binding to receptors can be inhibited by BMP‐binding proteins and Smad 6/7 inhibits phosphorylation of Smad1/5/8
Paper: Unique bioactivities of bone morphogenetic proteins in regulation of reproductive endocrine functions. Fumio Otsuka, et al. Reprod Med Biol. 2011 Sep;10(3):131-142. PMC5892988, F1
Pathway figure: BMP receptor signaling pathway
